Relations of Homo sapiens ANKRD20A20P in Comparative Toxicogenomics Database, through Pathway Commons

ANKRD20A20P is affected by (+)-catechin [PMID 24763279]; propanal [PMID 26079696].